References for The Membrane-anchored Lipid-binding Protein (LAM) Family (TC 9.B.198)
============================================================

Elbaz-Alon, Y., M. Eisenberg-Bord, V. Shinder, S.B. Stiller, E. Shimoni, N. Wiedemann, T. Geiger, and M. Schuldiner. (2015). Lam6 Regulates the Extent of Contacts between Organelles. Cell Rep 12: 7-14.
Gatta, A.T., L.H. Wong, Y.Y. Sere, D.M. Calderón-Noreña, S. Cockcroft, A.K. Menon, and T.P. Levine. (2015). A new family of StART domain proteins at membrane contact sites has a role in ER-PM sterol transport. Elife 4:.
Laraia, L., A. Friese, D.P. Corkery, G. Konstantinidis, N. Erwin, W. Hofer, H. Karatas, L. Klewer, A. Brockmeyer, M. Metz, B. Schölermann, M. Dwivedi, L. Li, P. Rios-Munoz, M. Köhn, R. Winter, I.R. Vetter, S. Ziegler, P. Janning, Y.W. Wu, and H. Waldmann. (2019). The cholesterol transfer protein GRAMD1A regulates autophagosome biogenesis. Nat Chem Biol 15: 710-720.
Murley, A., R.D. Sarsam, A. Toulmay, J. Yamada, W.A. Prinz, and J. Nunnari. (2015). Ltc1 is an ER-localized sterol transporter and a component of ER-mitochondria and ER-vacuole contacts. J. Cell Biol. 209: 539-548.
Naito, T. and Y. Saheki. (2021). GRAMD1-mediated accessible cholesterol sensing and transport. Biochim. Biophys. Acta. Mol. Cell Biol. Lipids 1866: 158957. [Epub: Ahead of Print]
Wong, L.H. and T.P. Levine. (2016). Lipid transfer proteins do their thing anchored at membrane contact sites… but what is their thing? Biochem Soc Trans 44: 517-527.